Feist2014 - Geobacter metallireducens GS-15 metabolism (BioModels MODEL2204190002): Central Metabolism
Organism: Geobacter metallireducens
74 reactions and 104 genes.

1. 1,3-propanediol dehydrogenase (reversible) (_13PPDHr), EC 1.1.1.202
   3-Hydroxypropanal + H+ + NADH <-> 1,3-Propanediol + NAD+  (cytosol)
   Genes: Gmet_1046 or Gmet_1053

2. acetate kinase (ACKr), EC 2.7.2.1
   Acetate + ATP <-> Acetyl phosphate + ADP  (cytosol)
   Genes: Gmet_1034

3. phosphotransacetylase (PTAr), EC 2.3.1.8
   Acetyl-CoA + Phosphate <-> Acetyl phosphate + CoA  (cytosol)
   Genes: Gmet_1035

4. acetyl-CoA synthetase (ACS), EC 6.2.1.1
   Acetate + ATP + CoA -> Acetyl-CoA + AMP + Diphosphate  (cytosol)
   Genes: Gmet_2340

5. citrate synthase (CS), EC 2.3.3.1, 2.3.3.16, 2.3.3.3
   Acetyl-CoA + H2O + Oxaloacetate -> Citrate + CoA + H+  (cytosol)
   Genes: Gmet_2689

6. ATP-Citrate lyase (ACITL), EC 2.3.3.8, 4.1.3.6
   ATP + Citrate + CoA -> Acetyl-CoA + ADP + Oxaloacetate + Phosphate  (cytosol)
   Genes: Gmet_0305 and Gmet_0306

7. pyruvate synthase (POR), EC 1.2.7.1
   CoA + ferredoxin (oxidized form 4:2) + Pyruvate <-> Acetyl-CoA + CO2 + ferredoxin (reduced form 4:2) + H+  (cytosol)
   Genes: Gmet_3419

8. pyruvate synthase (POR5), EC 1.2.7.1
   CoA + 2 flavodoxin semi oxidized + Pyruvate <-> Acetyl-CoA + CO2 + 2 Flavodoxin reduced + H+  (cytosol)
   Genes: Gmet_3419

9. succinyl-CoA:acetate CoA transferase (SUCOAACTr), EC 2.8.3.8
   Acetate + Succinyl-CoA <-> Acetyl-CoA + Succinate  (cytosol)
   Genes: Gmet_3044 or Gmet_1730

10. Fumarate reductase / succinate dehydrogenase (irreversible) (periplasmic, membrane potential dissipating) (FRD2rpp), EC 1.3.99.1
   Menaquinone 8 [cytosol] + Succinate [cytosol] + 2 H+ [periplasm] <-> Fumarate [cytosol] + 2 H+ [cytosol] + Menaquinol 8 [cytosol]
   Genes: (Gmet_2395 and Gmet_2396 and Gmet_2397) or (Gmet_0308 and Gmet_0309 and Gmet_0310)

11. fumarase (FUM), EC 4.2.1.2
   Fumarate + H2O <-> L-Malate  (cytosol)
   Genes: Gmet_2570

12. malate dehydrogenase (MDH), EC 1.1.1.37
   L-Malate + NAD+ <-> H+ + NADH + Oxaloacetate  (cytosol)
   Genes: Gmet_1360

13. Phosphoenolpyruvate carboxykinase (GTP) (PEPCK), EC 4.1.1.32
   GTP + Oxaloacetate -> CO2 + GDP + Phosphoenolpyruvate  (cytosol)
   Genes: Gmet_3169 or Gmet_2638

14. enolase (ENO), EC 4.2.1.11
   D-Glycerate 2-phosphate <-> H2O + Phosphoenolpyruvate  (cytosol)
   Genes: Gmet_2372

15. phosphoenolpyruvate carboxylase (PPC), EC 4.1.1.31
   CO2 + H2O + Phosphoenolpyruvate -> H+ + Oxaloacetate + Phosphate  (cytosol)
   Genes: Gmet_0304

16. phosphoenolpyruvate carboxykinase (PPCK), EC 4.1.1.49
   ATP + Oxaloacetate -> ADP + CO2 + Phosphoenolpyruvate  (cytosol)
   Genes: Gmet_3169 or Gmet_2638

17. pyruvate kinase (PYK), EC 2.7.1.40
   ADP + H+ + Phosphoenolpyruvate -> ATP + Pyruvate  (cytosol)
   Genes: Gmet_0122

18. pyruvate carboxylase (PC), EC 6.4.1.1
   ATP + Bicarbonate + Pyruvate -> ADP + H+ + Oxaloacetate + Phosphate  (cytosol)
   Genes: Gmet_0816

19. pyruvate dehydrogenase (PDH), EC 1.2.1, 1.2.1.51, 1.2.4.1
   CoA + NAD+ + Pyruvate -> Acetyl-CoA + CO2 + NADH  (cytosol)
   Genes: (Gmet_1896 and (Gmet_2753 and Gmet_2760) and Gmet_2752) or (Gmet_2764 and (Gmet_2753 and Gmet_2760) and Gmet_2752)

20. Pyruvate,phosphate dikinase. (PPDK), EC 2.7.9.1
   ATP + Phosphate + Pyruvate -> AMP + H+ + Phosphoenolpyruvate + Diphosphate  (cytosol)
   Genes: Gmet_2940

21. phosphoenolpyruvate synthase (PPS), EC 2.7.9.2
   ATP + H2O + Pyruvate -> AMP + 2 H+ + Phosphoenolpyruvate + Phosphate  (cytosol)
   Genes: Gmet_0770

22. malic enzyme (NADP) (ME2), EC 1.1.1.40
   L-Malate + NADP+ -> CO2 + NADPH + Pyruvate  (cytosol)
   Genes: Gmet_1637

23. 3-oxoacid CoA-transferase (Succinyl-CoA: acetoacetate) (OCOAT1r), EC 2.8.3.5
   Acetoacetate + Succinyl-CoA <-> Acetoacetyl-CoA + Succinate  (cytosol)
   Genes: (Gmet_3296 and Gmet_3297) or Gmet_2054 or Gmet_3294 or Gmet_3304

24. 3-oxoacid CoA-transferase (Succinyl-CoA: 4-hydroxybutanoate) (OCOAT3r), EC 2.8.3.5
   gamma-hydroxybutyrate + Succinyl-CoA <-> 4-Hydroxybutanoyl-CoA + Succinate  (cytosol)
   Genes: Gmet_2054 or Gmet_3294 or Gmet_3304

25. 4-hydroxybutanoyl-CoA dehydratase (_4HBCOAH)
   4-Hydroxybutanoyl-CoA -> H2O + Vinylacetyl-CoA  (cytosol)
   Genes: Gmet_2215

26. vinylacetyl-CoA Delta-isomerase (VACOAI), EC 5.3.3.3
   Vinylacetyl-CoA <-> Crotonoyl-CoA  (cytosol)
   Genes: Gmet_2215

27. Propanoyl-CoA: succinate CoA-transferase (PPCSCTr)
   Propanoyl-CoA + Succinate <-> Propionate (n-C3:0) + Succinyl-CoA  (cytosol)
   Genes: Gmet_1125

28. acetyl-CoA synthase (propionate) (ACS2), EC 6.2.1.1
   ATP + CoA + Propionate (n-C3:0) -> AMP + Propanoyl-CoA + Diphosphate  (cytosol)
   Genes: Gmet_2340

29. Propionyl-CoA carboxylase (PPCOAC), EC 6.4.1.3
   ATP + Bicarbonate + Propanoyl-CoA -> ADP + H+ + (S)-Methylmalonyl-CoA + Phosphate  (cytosol)
   Genes: Gmet_3248 and Gmet_3249

30. Phosphate acetyltransferase (PTA2r)
   Phosphate + Propanoyl-CoA <-> CoA + Propanoyl phosphate  (cytosol)
   Genes: Gmet_1035

31. Propionate kinase (PPAKr), EC 2.7.2.1
   ADP + Propanoyl phosphate <-> ATP + Propionate (n-C3:0)  (cytosol)
   Genes: Gmet_1034 or Gmet_0149

32. Methylmalonyl-CoA mutase (MMM2r), EC 5.4.99.2
   Succinyl-CoA <-> (R)-Methylmalonyl-CoA  (cytosol)
   Genes: (Gmet_1574 and Gmet_3251) or (Gmet_2208 and Gmet_2209)

33. 2-ketoglutarate ferredoxin oxidoreductase (OOR2r), EC 1.2.7.3
   2-Oxoglutarate + CoA + ferredoxin (oxidized form 4:2) <-> CO2 + ferredoxin (reduced form 4:2) + H+ + Succinyl-CoA  (cytosol)
   Genes: Gmet_1361 and Gmet_1362 and Gmet_1363 and Gmet_1364

34. succinyl-coA reductase (NADPH) (SSCOARy), EC 1.2.1.76
   H+ + NADPH + Succinyl-CoA <-> CoA + NADP+ + Succinic semialdehyde  (cytosol)
   Genes: Gmet_3395

35. gamma-hydroxybutyrate dehydrogenase (NADPH) (GHBDHy), EC 1.1.1.-, 1.1.1.
   H+ + NADPH + Succinic semialdehyde <-> gamma-hydroxybutyrate + NADP+  (cytosol)
   Genes: Gmet_3011

36. succinate-semialdehyde dehydrogenase (NADP) (SSALy), EC 1.2.1.16
   H2O + NADP+ + Succinic semialdehyde -> 2 H+ + NADPH + Succinate  (cytosol)
   Genes: Gmet_3395

37. succinyl-CoA synthetase (ADP-forming) (SUCOAS), EC 6.2.1.5
   ATP + CoA + Succinate <-> ADP + Phosphate + Succinyl-CoA  (cytosol)
   Genes: (Gmet_2260 and Gmet_2261) or (Gmet_0729 and Gmet_0730) or (Gmet_2068 and Gmet_2069)

38. aconitase (half-reaction A, Citrate hydro-lyase) (ACONTa), EC 4.2.1.3
   Citrate <-> cis-Aconitate + H2O  (cytosol)
   Genes: Gmet_1016 or Gmet_1912 or Gmet_2763

39. aconitase (half-reaction B, Isocitrate hydro-lyase) (ACONTb), EC 4.2.1.3
   cis-Aconitate + H2O <-> Isocitrate  (cytosol)
   Genes: Gmet_1016 or Gmet_1912 or Gmet_2763

40. isocitrate dehydrogenase (NADP) (ICDHyr), EC 1.1.1.42
   Isocitrate + NADP+ <-> 2-Oxoglutarate + CO2 + NADPH  (cytosol)
   Genes: Gmet_1359

41. 2-Oxoglutarate dehydrogenase (AKGDH), EC 1.2.1.52, 1.2.4.2, 1.8.1.4
   2-Oxoglutarate + CoA + NAD+ -> CO2 + NADH + Succinyl-CoA  (cytosol)
   Genes: (Gmet_1896 and Gmet_2769 and Gmet_2766) or (Gmet_2764 and Gmet_2769 and Gmet_2766)

42. butyrate kinase (BUTKr), EC 2.7.2.7
   ATP + Butyrate (n-C4:0) <-> ADP + Butanoyl phosphate  (cytosol)
   Genes: Gmet_2106 or Gmet_2128

43. phosphate butyryltransferase (PBUTT), EC 2.3.1.19
   Butanoyl-CoA + Phosphate <-> Butanoyl phosphate + CoA  (cytosol)
   Genes: Gmet_2098

44. Carbamate kinase (CBMK), EC 2.7.2.2
   ATP + CO2 + Ammonium -> ADP + Carbamoyl phosphate + 2 H+  (cytosol)
   Genes: Gmet_2786

45. glucose-1-phosphate adenylyltransferase (GLGC), EC 2.7.7.27
   ATP + D-Glucose 1-phosphate + H+ -> ADPglucose + Diphosphate  (cytosol)
   Genes: Gmet_2768

46. glycerol kinase (GLYK), EC 2.7.1.30
   ATP + Glycerol -> ADP + Glycerol 3-phosphate + H+  (cytosol)
   Genes: Gmet_1676

47. hexokinase (D-glucose:ATP) (HEX1), EC 2.7.1.1
   ATP + D-Glucose -> ADP + D-Glucose 6-phosphate + H+  (cytosol)
   Genes: Gmet_1639

48. glucose 6-phosphate dehydrogenase (G6PDH2r), EC 1.1.1.49
   D-Glucose 6-phosphate + NADP+ <-> 6-phospho-D-glucono-1,5-lactone + H+ + NADPH  (cytosol)
   Genes: Gmet_2619

49. 6-phosphogluconolactonase (PGL), EC 3.1.1.31
   6-phospho-D-glucono-1,5-lactone + H2O -> 6-Phospho-D-gluconate + H+  (cytosol)
   Genes: Gmet_2618

50. phosphogluconate dehydrogenase (GND), EC 1.1.1.44
   6-Phospho-D-gluconate + NADP+ -> CO2 + NADPH + D-Ribulose 5-phosphate  (cytosol)
   Genes: Gmet_2620

51. ribulose 5-phosphate 3-epimerase (RPE), EC 5.1.3.1
   D-Ribulose 5-phosphate <-> D-Xylulose 5-phosphate  (cytosol)
   Genes: Gmet_0067

52. transketolase (TKT1), EC 2.2.1.1
   alpha-D-Ribose 5-phosphate + D-Xylulose 5-phosphate <-> Glyceraldehyde 3-phosphate + Sedoheptulose 7-phosphate  (cytosol)
   Genes: (Gmet_0551 and Gmet_0552) or Gmet_0178

53. fructose-bisphosphate aldolase (FBA), EC 4.1.2.13
   D-Fructose 1,6-bisphosphate <-> Dihydroxyacetone phosphate + Glyceraldehyde 3-phosphate  (cytosol)
   Genes: Gmet_1761 or Gmet_2383

54. glycerol-3-phosphate dehydrogenase (NAD) (G3PD1), EC 1.1.1.94
   Dihydroxyacetone phosphate + H+ + NADH -> Glycerol 3-phosphate + NAD+  (cytosol)
   Genes: Gmet_0008

55. glycerol-3-phosphate dehydrogenase (NADP) (G3PD2), EC 1.1.1.94
   Dihydroxyacetone phosphate + H+ + NADPH -> Glycerol 3-phosphate + NADP+  (cytosol)
   Genes: Gmet_0008

56. glycerol-3-phosphate dehydrogenase (FAD) (G3PDr), EC 1.1.99.5
   Dihydroxyacetone phosphate + FADH2 -> FAD + Glycerol 3-phosphate  (cytosol)
   Genes: Gmet_1677

57. triose-phosphate isomerase (TPI), EC 5.3.1.1
   Dihydroxyacetone phosphate <-> Glyceraldehyde 3-phosphate  (cytosol)
   Genes: Gmet_1948

58. glyceraldehyde-3-phosphate dehydrogenase (GAPD), EC 1.2.1.12
   Glyceraldehyde 3-phosphate + NAD+ + Phosphate <-> 3-Phospho-D-glyceroyl phosphate + H+ + NADH  (cytosol)
   Genes: Gmet_1946 or Gmet_1211

59. phosphoglycerate kinase (PGK), EC 2.7.2.3
   3-Phospho-D-glycerate + ATP <-> 3-Phospho-D-glyceroyl phosphate + ADP  (cytosol)
   Genes: Gmet_1947

60. transaldolase (TALA), EC 2.2.1.2
   Glyceraldehyde 3-phosphate + Sedoheptulose 7-phosphate <-> D-Erythrose 4-phosphate + D-Fructose 6-phosphate  (cytosol)
   Genes: Gmet_0497

61. transketolase (TKT2), EC 2.2.1.1
   D-Erythrose 4-phosphate + D-Xylulose 5-phosphate <-> D-Fructose 6-phosphate + Glyceraldehyde 3-phosphate  (cytosol)
   Genes: (Gmet_0551 and Gmet_0552) or Gmet_0178

62. mannose-6-phosphate isomerase (MAN6PI), EC 5.3.1.8
   D-Mannose 6-phosphate <-> D-Fructose 6-phosphate  (cytosol)
   Genes: Gmet_2471 or Gmet_3178

63. phosphofructokinase (PFK), EC 2.7.1.11
   ATP + D-Fructose 6-phosphate -> ADP + D-Fructose 1,6-bisphosphate + H+  (cytosol)
   Genes: Gmet_1640 or Gmet_0938

64. fructose-bisphosphatase (FBP), EC 3.1.3.11
   D-Fructose 1,6-bisphosphate + H2O -> D-Fructose 6-phosphate + Phosphate  (cytosol)
   Genes: Gmet_1921

65. glucose-6-phosphate isomerase (PGI), EC 5.3.1.9
   D-Glucose 6-phosphate <-> D-Fructose 6-phosphate  (cytosol)
   Genes: Gmet_2458

66. ribose-5-phosphate isomerase (RPI), EC 5.3.1.6
   alpha-D-Ribose 5-phosphate <-> D-Ribulose 5-phosphate  (cytosol)
   Genes: Gmet_2621 or Gmet_1604

67. phosphoglucomutase (PGMT), EC 5.4.2.2
   D-Glucose 1-phosphate <-> D-Glucose 6-phosphate  (cytosol)
   Genes: Gmet_0135 or Gmet_0990

68. mercury(II) reductase (HGR), EC 1.16.1.1
   Hg2+ + NADPH <-> H+ + Mercury (uncharged) + NADP+  (cytosol)
   Genes: Gmet_0177

69. isobutyryl-CoA mutase (IBTMr), EC 5.4.99.13
   Butanoyl-CoA <-> Isobutyryl-CoA  (cytosol)
   Genes: (Gmet_2208 and Gmet_2209) or (Gmet_1574 and Gmet_3251)

70. phosphoglycerate mutase (PGM), EC 5.4.2.1
   D-Glycerate 2-phosphate <-> 3-Phospho-D-glycerate  (cytosol)
   Genes: Gmet_1653 or Gmet_1428 or Gmet_3203

71. phosphomannomutase (PMANM), EC 5.4.2.8
   D-Mannose 1-phosphate <-> D-Mannose 6-phosphate  (cytosol)
   Genes: Gmet_0135 or Gmet_0990

72. phosphopentomutase (PPM), EC 5.4.2.7
   alpha-D-Ribose 1-phosphate <-> alpha-D-Ribose 5-phosphate  (cytosol)
   Genes: Gmet_0990 or Gmet_0135

73. ribokinase (RBK), EC 2.7.1.15
   ATP + D-Ribose -> ADP + H+ + alpha-D-Ribose 5-phosphate  (cytosol)
   Genes: Gmet_2812

74. thioredoxin reductase (NADPH) (TRDR), EC 1.8.1.9
   H+ + NADPH + Oxidized thioredoxin -> NADP+ + Reduced thioredoxin  (cytosol)
   Genes: Gmet_3070

Genes: Gmet_1046, Gmet_1053, Gmet_2215, Gmet_0305, Gmet_0306, Gmet_1034, Gmet_1016, Gmet_1912, Gmet_2763, Gmet_2340, Gmet_1896, Gmet_2769, Gmet_2766, Gmet_2764, Gmet_2106, Gmet_2128, Gmet_2786, Gmet_2689, Gmet_2372, Gmet_1761, Gmet_2383, Gmet_1921, Gmet_2395, Gmet_2396, Gmet_2397, Gmet_0308, Gmet_0309, Gmet_0310, Gmet_2570, Gmet_0008, Gmet_1677, Gmet_2619, Gmet_1946, Gmet_1211, Gmet_3011, Gmet_2768, Gmet_1676, Gmet_2620, Gmet_1639, Gmet_0177, Gmet_2208, Gmet_2209, Gmet_1574, Gmet_3251, Gmet_1359, Gmet_2471, Gmet_3178, Gmet_1360, Gmet_1637, Gmet_3296, Gmet_3297, Gmet_2054, Gmet_3294, Gmet_3304, Gmet_1361, Gmet_1362, Gmet_1363, Gmet_1364, Gmet_2098, Gmet_0816, Gmet_2753, Gmet_2760, Gmet_2752, Gmet_3169, Gmet_2638, Gmet_1640, Gmet_0938, Gmet_2458, Gmet_1947, Gmet_2618, Gmet_1653, Gmet_1428, Gmet_3203, Gmet_0135, Gmet_0990, Gmet_3419, Gmet_0149, Gmet_0304, Gmet_3248, Gmet_3249, Gmet_1125, Gmet_2940, Gmet_0770, Gmet_1035, Gmet_0122, Gmet_2812, Gmet_0067, Gmet_2621, Gmet_1604, Gmet_3395, Gmet_3044, Gmet_1730, Gmet_2260, Gmet_2261, Gmet_0729, Gmet_0730, Gmet_2068, Gmet_2069, Gmet_0497, Gmet_0551, Gmet_0552, Gmet_0178, Gmet_1948, Gmet_3070